1-deoxyxylulose-5-phosphate synthase (1-deoxy-D-xylulose-5-phosphate synthase, dxs, UniProt P77488)

Organism: Escherichia coli K-12
EC: 2.2.1.7
Copies in the complex: 2

Function
Involved in 1-deoxy-D-xylulose-5-phosphate synthase activity. Catalyzes the acyloin condensation reaction between C atoms 2 and 3 of pyruvate and glyceraldehyde 3-phosphate to yield 1-deoxy-D-xylulose-5-phosphate (DXP).

Reactions catalysed
D-Glyceraldehyde 3-phosphate + Pyruvic acid + Hydrogen Ion => 1-Deoxy-D-xylulose 5-phosphate + Carbon dioxide
D-Glyceraldehyde 3-phosphate + Hydrogen Ion => Carbon dioxide + 1-Deoxy-D-xylulose 5-phosphate